A mathematical model

Compartments: default_compartment (size 1e-18); geometry (size 1.6667e-18)

Species
- GC_slash_NO_sGCpart_act [geometry]: initial 0
- GC_slash_NO_sGCfull_act [geometry]: initial 0
- GC_slash_NO_sGCfull_act_slash_full_act_sGC_slash_full_act_sGC_cplx [geometry]: initial 0
- GC_slash_GTP [geometry]: initial 1000
- GC_slash_cGMP [geometry]: initial 0
- GC_slash_NO_a [geometry]: initial 0.1
- GC_slash_sGC_basal [geometry]: initial 3
- GC_slash_NO [geometry]: initial 0

Reactions
1. GC_slash_NObind_sGC: GC_slash_sGC_basal [geometry] + GC_slash_NO [geometry] <=> GC_slash_NO_sGCpart_act [geometry]
   rate = kf * GC_slash_sGC_basal * GC_slash_NO - kb * GC_slash_NO_sGCpart_act
   with kf = 1.63333e-15 litre^2 10^-6 mole^-1 second^-1, kb = 5.83333e-16 litre second^-1
   Rates at 4 degree C... used directly from paper by Condorelli P, 2001, Biophysical J, 80:2110-2119, which in turn have been obtained mainly from Zhao et al., PNAS,96:14753-14758.
2. GC_slash_NOdepPway: GC_slash_NO_sGCpart_act [geometry] + GC_slash_NO_a [geometry] <=> GC_slash_NO_sGCfull_act [geometry]
   rate = kf * GC_slash_NO_sGCpart_act * GC_slash_NO_a - kb * GC_slash_NO_sGCfull_act
   with kf = 2.8e-18 litre^2 10^-6 mole^-1 second^-1, kb = 0 litre second^-1
   Rates from stopped flow experiments performed at 4 degree C from Zhao et al., 1999, PNAS,96:14753-14758. Same rates used by Condorelli P, for simulations...
3. GC_slash_NOindePway: GC_slash_NO_sGCpart_act [geometry] <=> GC_slash_NO_sGCfull_act [geometry]
   rate = kf * GC_slash_NO_sGCpart_act - kb * GC_slash_NO_sGCfull_act
   with kf = 1.015e-19 litre second^-1, kb = 2.33333e-20 litre second^-1
   Rates used directly from Condorelli et al., 2001, Biophysical J, 80:2110-2119 .... Rates originally from Zhao et al., 1999, PNAS, 96:14753-14758 from stopped flow spectroscopy experiments performed 4 degree C.
4. GC_slash_dissoNO: GC_slash_NO_sGCfull_act [geometry] <=> GC_slash_NO [geometry] + GC_slash_sGC_basal [geometry]
   rate = kf * GC_slash_NO_sGCfull_act - kb * GC_slash_NO * GC_slash_sGC_basal
   with kf = 1.16667e-19 litre second^-1, kb = 0 litre^2 10^-6 mole^-1 second^-1
   This is a modification by Condorelli et al., 2001, Biophys J of the recent binding scheme of Zhao et al., to include the NO dissociation from fully active complex of sGC... The dissociation is characterised by the respective first order rate constants depicted in the model... Rates are obtained at 4 degree C...
5. GC_slash_NO_sGCfull_act_slash_full_act_sGC_1: GC_slash_GTP [geometry] + GC_slash_NO_sGCfull_act [geometry] <=> GC_slash_NO_sGCfull_act_slash_full_act_sGC_slash_full_act_sGC_cplx [geometry]
   rate = k1 * GC_slash_GTP * GC_slash_NO_sGCfull_act - k2 * GC_slash_NO_sGCfull_act_slash_full_act_sGC_slash_full_act_sGC_cplx
   with k1 = 5.74717e-18 litre^2 10^-6 mole^-1 second^-1, k2 = 2.66667e-16 litre second^-1
   Km values for the basal and fully activated forms of sGC have been determined as 85-120 uM and 58 uM, respectively ... (Ignarro et al., 1982, BBA, 718:49-59)..and the same has been used by Condorelli et al., 2001... Vmax values are around 10-100 nmol/min/mg (without NO) and 10-40 umol/min/mg (with NO) ..... thru personal correspondence with T Bellamy,
6. GC_slash_NO_sGCfull_act_slash_full_act_sGC_2: GC_slash_NO_sGCfull_act_slash_full_act_sGC_slash_full_act_sGC_cplx [geometry] => GC_slash_cGMP [geometry] + GC_slash_NO_sGCfull_act [geometry]
   rate = k3 * GC_slash_NO_sGCfull_act_slash_full_act_sGC_slash_full_act_sGC_cplx
   with k3 = 6.66667e-17 litre second^-1

This is Condorelli2001_GuanylateCyclase (BioModels MODEL4780441670).

Publication: PMID 11325714